Pathway visualization using downregulated differentially-expressed unigenes in cAMP signaling, Focal adhesion, Calcium signaling, Hippo signaling in fly and Notch signaling
Transcriptome Response of Female Culicoides sonorensis Biting Midges (Diptera: Ceratopogonidae) to Early Infection with Epizootic Hemorrhagic Disease Virus (EHDV-2). Dana Nayduch, et al. Viruses. 2019 May;11(5):473. PMC6563219, Figure 4

Pathway visualization using downregulated differentially-expressed unigenes in cAMP signaling, Focal adhesion, Calcium signaling, Hippo signaling in fly and Notch signaling. Transcripts from enriched Gene Ontology (GO) terms from the downregulated unigene set were mapped on to KEGG cAMP signaling (A), Focal adhesion (B), Calcium signaling (C), Hippo signaling in fly (D) and Notch signaling (E) pathways and visualized manually. Boxes in color represent protein coding genes that were present within the enriched GO terms. The gradient of the color represents their fold change. Grey boxes represent protein coding genes not present in the enriched GO terms. Pathway components present on double grey lines represent cell membrane receptors. Log2FC differences between the two conditions can be referenced in .

Text mining of the figure suggests these Homo sapiens genes: RHO, GRB2, SCRIB, CRK, CTNNB1, GLI3
